Organism: Homo sapiens
Source: DIANA-TarBase

Experimentally supported targets (68):
ABL2, ACO1, ASPH, ATAD2B, ATF7, B4GALT5, BAZ1A, CAB39, CBR4, CCNI, CFAP36, CLASP1, CORO1C, CSNK2A1, DDX5, DHX9, ECPAS, EXOC5, FAM193B, FBN1, FBXL5, FOXP1, GAREM1, GNB1, GORASP2,
GREM1, IFIT3, IGF1R, IGFBP4, IREB2, KDELR2, KDM6B, LSM3, MAP4K3, MAP7, MAPKAPK2, MCFD2, MMAA, MORF4L2, MTA1, MYH14, NCOA3, NSD1, NT5C3B, NUP98, OGA, PATJ, PCF11, PDK4, PRKAR1A,
PSD3, PTPRG, PYURF, RBBP9, SCAF8, SEC23B, SND1, SPTBN1, SRSF1, STARD7, TACSTD2, TAX1BP1, TFRC, TMED10, TTN, WDR26, ZFYVE9, ZNF655

microRNA: hsa-miR-409-3p
